CDP-diacylglycerol:myo-inositol 3-phosphatidyltransferase
KEGG reaction R01802

## Equation
CDP-diacylglycerol + myo-Inositol <=> CMP + 1-Phosphatidyl-D-myo-inositol

## Compounds
- CMP (C00055, C9H14N3O8P)
- myo-Inositol (C00137, C6H12O6)
- CDP-diacylglycerol (C00269, C14H19N3O15P2R2)
- 1-Phosphatidyl-D-myo-inositol (C01194, C11H17O13PR2)

## Substrate-product pairs
- CMP / CDP-diacylglycerol (RC00002)
- myo-Inositol / 1-Phosphatidyl-D-myo-inositol (RC00078)
- CDP-diacylglycerol / 1-Phosphatidyl-D-myo-inositol (RC02795)

## Pathways
- Inositol phosphate metabolism (map00562)
- Glycerophospholipid metabolism (map00564)
- Metabolic pathways (map01100)

## Enzymes
- CDP-diacylglycerol---inositol 3-phosphatidyltransferase (EC 2.7.8.11)

## Orthologs
- CDP-diacylglycerol--inositol 3-phosphatidyltransferase (CDIPT, K00999): human CDIPT; budding yeast PIS1; Arabidopsis PIS1, PIS2

## Cross-references
- RHEA: 11583
